Organism: Arabidopsis thaliana (Mouse-ear cress)

Sub-pathway: L-arogenate from prephenate (L-Asp route)
Step 1 of 1: Bifunctional aspartate aminotransferase and glutamate/aspartate-prephenate aminotransferase, gene PAT (At2g22250), UniProt Q9SIE1, EC 2.6.1.1, 2.6.1.78, 2.6.1.79
  L-aspartate + 2-oxoglutarate = oxaloacetate + L-glutamate [RHEA:21824] PMID:20883697
  L-arogenate + oxaloacetate = prephenate + L-aspartate [RHEA:20445] PMID:20883697
  L-arogenate + 2-oxoglutarate = prephenate + L-glutamate [RHEA:22880] PMID:20883697
  Cofactors: pyridoxal 5'-phosphate
  Location: Plastid, chloroplast

Sub-pathway: L-arogenate from prephenate (L-Glu route)
Step 1 of 1: Bifunctional aspartate aminotransferase and glutamate/aspartate-prephenate aminotransferase, gene PAT (At2g22250), UniProt Q9SIE1, EC 2.6.1.1, 2.6.1.78, 2.6.1.79
  L-aspartate + 2-oxoglutarate = oxaloacetate + L-glutamate [RHEA:21824] PMID:20883697
  L-arogenate + oxaloacetate = prephenate + L-aspartate [RHEA:20445] PMID:20883697
  L-arogenate + 2-oxoglutarate = prephenate + L-glutamate [RHEA:22880] PMID:20883697
  Cofactors: pyridoxal 5'-phosphate
  Location: Plastid, chloroplast
  Function: Prokaryotic-type aspartate aminotransferase. Also has a prenate transaminase activity. Involved in the aromatic amino acids biosynthesis pathway via the arogenate route. Required for the transamination of prephenate into arogenate. Required for early development of the embryo.

Sub-pathway: L-phenylalanine from L-arogenate
Step 1 of 1: Arogenate dehydratase/prephenate dehydratase 1, chloroplastic, gene ADT1 (At1g11790), UniProt Q9SA96, EC 4.2.1.51, 4.2.1.91
  L-arogenate + H(+) => L-phenylalanine + CO2 + H2O [RHEA:12536] PMID:17726025
  prephenate + H(+) => 3-phenylpyruvate + CO2 + H2O [RHEA:21648] PMID:17726025
  Location: Plastid, chloroplast stroma
  Function: Converts the prephenate produced from the shikimate-chorismate pathway into phenylalanine (PubMed:17726025). Dehydratase that uses arogenate and prephenate as substrates (PubMed:17726025). Utilzes more efficiently arogenate than prephenate (PubMed:17726025).
  Evidence for the pathway: curator inference (PMID:17726025)
Step 1 of 1: Arogenate dehydratase/prephenate dehydratase 2, chloroplastic, gene ADT2 (At3g07630), UniProt Q9SSE7, EC 4.2.1.51, 4.2.1.91
  L-arogenate + H(+) => L-phenylalanine + CO2 + H2O [RHEA:12536] PMID:17726025
  prephenate + H(+) => 3-phenylpyruvate + CO2 + H2O [RHEA:21648] PMID:17726025
  Location: Plastid, chloroplast stroma
  Function: Converts the prephenate produced from the shikimate-chorismate pathway into phenylalanine (PubMed:17726025). Dehydratase that uses arogenate and prephenate as substrates (PubMed:17726025). Utilzes more efficiently arogenate than prephenate (PubMed:17726025). Required for chloroplast division prior to ARC5, but in an ARC3- and ARC6-dependent manner, especially involved in the Z-ring formation (PubMed:30252596).
  Evidence for the pathway: experimental (PMID:17726025)
Step 1 of 1: Arogenate dehydratase 3, chloroplastic, gene ADT3 (At2g27820), UniProt Q9ZUY3, EC 4.2.1.91
  L-arogenate + H(+) => L-phenylalanine + CO2 + H2O [RHEA:12536] PMID:17726025
  Location: Plastid, chloroplast stroma
  Function: Converts the prephenate produced from the shikimate-chorismate pathway into phenylalanine (PubMed:17726025). Together with GCR1 and GPA1, required for blue light-mediated synthesis of phenylpyruvate and subsequently of phenylalanine (Phe), in etiolated seedlings (PubMed:16415218).
  Evidence for the pathway: curator inference
Step 1 of 1: Arogenate dehydratase 4, chloroplastic, gene ADT4 (At3g44720), UniProt O22241, EC 4.2.1.91
  L-arogenate + H(+) => L-phenylalanine + CO2 + H2O [RHEA:12536] PMID:17726025
  Location: Plastid, chloroplast stroma
  Evidence for the pathway: curator inference
Step 1 of 1: Arogenate dehydratase 5, chloroplastic, gene ADT5 (At5g22630), UniProt Q9FNJ8, EC 4.2.1.91
  L-arogenate + H(+) = L-phenylalanine + CO2 + H2O [RHEA:12536] PMID:17726025
  Location: Plastid, chloroplast stroma
  Function: Converts the prephenate produced from the shikimate-chorismate pathway into phenylalanine.
  Evidence for the pathway: experimental (PMID:17726025)
Step 1 of 1: Arogenate dehydratase/prephenate dehydratase 6, chloroplastic, gene ADT6 (At1g08250), UniProt Q9SGD6, EC 4.2.1.51, 4.2.1.91
  L-arogenate + H(+) => L-phenylalanine + CO2 + H2O [RHEA:12536] PMID:17726025
  prephenate + H(+) => 3-phenylpyruvate + CO2 + H2O [RHEA:21648] PMID:17726025
  Location: Plastid, chloroplast stroma
  Evidence for the pathway: curator inference

Sub-pathway: phenylpyruvate from prephenate
Step 1 of 1: Arogenate dehydratase/prephenate dehydratase 1, chloroplastic, gene ADT1 (At1g11790), UniProt Q9SA96, EC 4.2.1.51, 4.2.1.91
  L-arogenate + H(+) => L-phenylalanine + CO2 + H2O [RHEA:12536] PMID:17726025
  prephenate + H(+) => 3-phenylpyruvate + CO2 + H2O [RHEA:21648] PMID:17726025
  Location: Plastid, chloroplast stroma
  Evidence for the pathway: curator inference (PMID:17726025)
Step 1 of 1: Arogenate dehydratase/prephenate dehydratase 2, chloroplastic, gene ADT2 (At3g07630), UniProt Q9SSE7, EC 4.2.1.51, 4.2.1.91
  L-arogenate + H(+) => L-phenylalanine + CO2 + H2O [RHEA:12536] PMID:17726025
  prephenate + H(+) => 3-phenylpyruvate + CO2 + H2O [RHEA:21648] PMID:17726025
  Location: Plastid, chloroplast stroma
  Evidence for the pathway: experimental (PMID:17726025)
Step 1 of 1: Arogenate dehydratase/prephenate dehydratase 6, chloroplastic, gene ADT6 (At1g08250), UniProt Q9SGD6, EC 4.2.1.51, 4.2.1.91
  L-arogenate + H(+) => L-phenylalanine + CO2 + H2O [RHEA:12536] PMID:17726025
  prephenate + H(+) => 3-phenylpyruvate + CO2 + H2O [RHEA:21648] PMID:17726025
  Location: Plastid, chloroplast stroma
  Evidence for the pathway: curator inference

Pathway: L-phenylalanine biosynthesis (amino-acid biosynthesis) in Arabidopsis thaliana (Mouse-ear cress).
